Functional plasticity of Tregs and Th17 cells
Th17/Treg cell balance in patients with papillary thyroid carcinoma: a new potential biomarker and therapeutic target. Meng-Han Huo, et al. Front Oncol. 2024;14(NA). PMC11554530, F2

Functional plasticity of Tregs and Th17 cells. Multiple molecules can affect the functional plasticity of Tregs and Th17 cells. TGF-β and IL-2 induce the differentiation of Tregs, which exert immunosuppressive functions and promote immune escape through the secretion of inhibitory cytokines such as IL-10 and VEGF or through the cell-mediated engagement of inhibitory checkpoint molecules such as GITR, PD-1, CTLA-4, TIGIT, CD25, IDO1, and GARP. IL-1β induces alternative splicing of FoxP3, inhibits Treg cell differentiation, and promotes IL-17 production. RORγt is a key transcription factor in Th17 cell development. The SKI-SMAD4 complex inhibits RORγt, in which the SKI protein inhibits acetylation of the Rorc site. TGF-β was shown to modulate the SKI-SMAD4 complex, and in the presence of TGF-β, SKI is degraded, allowing RORγt to be expressed in CD4+ T cells and ultimately driving Th17 cell differentiation. IL-2 induces STAT5, reduces STAT3 binding, and inhibits Th17 differentiation. PTEN in Th17 cells inhibits the IL-2 signaling pathway, reduces STAT5 and Treg differentiation, and upregulates STAT3. When FoxP3+ Tregs are exposed to IL-6 with or without IL-1β and IL-23, FoxP3 is downregulated, which promotes the expression of Th17 genes, including IL-17, IL-22, IL-23R, and RORγt. TGF-β and PGE2 can also induce Th17-to-Treg cell conversion

Text mining of the figure suggests these Homo sapiens genes: IDO1, TIGIT, FOXP3, IL10, STAT3, PTEN
